Enhanced expression of ADCY1 underlies aberrant neuronal signalling and behaviour in a syndromic autism model
Enhanced expression of ADCY1 underlies aberrant neuronal signalling and behaviour in a syndromic autism model. Ferzin Sethna, et al. Nat Commun. 2017;8:14359. PMC5321753, F7

Signalling molecules affected in FXS, translation of direct FMRP mRNA targets (including Adcy1), and translation under control of Adcy1–ERK1/2 signalling are marked in maroon font. The loss of FMRP-dependent suppression of Adcy1 mRNA translation results in overexpression of ADCY1 on synaptic membrane, which leads to exaggerated ERK1/2 signalling (possibly cross talks with PI3K pathway), increased S6K1 activity and enhanced protein synthesis in FXS neurons. A possible feed forward loop, in which ADCY1-mediated ERK1/2 over-activation further enhances Adcy1 mRNA translation, may amplify exaggerated neuronal signalling and translation dysregulation in FXS. The homoeostasis of cAMP is maintained by the balance between multiple ADCYs and PDE, whose activity can be up-regulated by cAMP, ERK1/2 and PI3K. It is unclear whether the elevated ERK1/2 activity caused by ADCY1 overexpression is solely mediated by cAMP production. Insights about how FMRP-dependent translation impinges on the feedback network among these signalling molecules require further investigation.

Candidate Homo sapiens genes, from OCR of the figure and alias matching: PIK3R4, PDE1C, PDE1A, PIK3R5, PDE7B, PDE11A, PIK3R6, PIK3CB, PDE3A, PDE10A, RPS6KB1, PDE6B, PIK3CD, PDE4C, PDE4D, PIK3CA, PDE8B, MAPK3, PIK3CG, PIK3R3, PDE1B, PDE9A, MAPK1, FMR1, PDE6A, PDE4A, PDE4B, PDE2A, ADCY1, PDE8A, PDE3B, PDE7A, PDE6C
